Pentadecane (cpd05300) in ModelSEED biochemistry

formula C15H32, charge 0, mass 212.0; SMILES CCCCCCCCCCCCCCC; InChIKey YCOZIPAWZNQLMR-UHFFFAOYSA-N

Synonyms: CH3-[CH2]13-CH3; Pentadekan; n-Pentadecane; n-pentadecane

KEGG C08388; MetaCyc CPD-7946; ChEBI 28897

Formed in:
- H+ + Palmitate + hn <=> CO2 + Pentadecane (rxn46862)
- H+ + Palmitate + Sulfur-Acceptors <=> CO2 + Pentadecane (rxn54018)